A lipid-related gene of Mus musculus (LIPID MAPS Proteome Database).

EC Number: 1.1.-.-
Similarity: Belongs to the short-chain dehydrogenases/reductases (SDR) family. {ECO:0000305}.
GO function: oxidoreductase activity (IEA)
Domains: Glucose/ribitol dehydrogenase; NAD(P)-binding domain; Short-chain dehydrogenase/reductase SDR; Short-chain dehydrogenase/reductase, conserved site

The entry described above is Dhrs7, dehydrogenase/reductase (SDR family) member 7 (Mus musculus).